Thermodynamics of the reactions of alanine dehydrogenase (EC 1.4.1.1), NIST TECRDB

L-alanine(aq) + NAD(aq) + H2O(l) = pyruvate(aq) + NADH(aq) + ammonia(aq)
  Pierard A.; Wiame J.M.; Biochim. Biophys. Acta; 37 490 (1960). Method: spectrophotometry. Buffer: pyrophosphate (0.1 mol dm-3).
  - K' 6.01E-06, T 298.15 K, pH 7.97, rating B
  - K' 7.68E-06, T 298.15 K, pH 7.98, rating B
  - K' 1.96E-05, T 298.15 K, pH 8.35, rating B
  - K' 0.000115, T 298.15 K, pH 9.1, rating B
  - K' 0.000119, T 298.15 K, pH 9.14, rating B
  - K' 0.000268, T 298.15 K, pH 9.41, rating B
  - K' 5.32E-05, T 298.15 K, pH 8.73, rating B
  - K' 1.8E-05, T 298.15 K, pH 8.32, rating B
  - K' 5.26E-05, T 298.15 K, pH 8.77, rating B
  - K' 0.00016, T 298.15 K, pH 9.22, rating B
L-alanine(aq) + NAD(aq) + H2O(l) = pyruvate(aq) + NADH(aq) + ammonia(aq)
  Yoshida A.; Freese E.; Biochim. Biophys. Acta; 96 248 (1965). Method: spectrophotometry. Buffer: Tris + HCl.
  - K' 1.13E-05, T 298.15 K, pH 8.21, rating B
  - K' 7.65E-05, T 298.15 K, pH 8.98, rating B
  - K' 0.000825, T 298.15 K, pH 10.05, rating B
L-alanine(aq) + NAD(aq) + H2O(l) = pyruvate(aq) + NADH(aq) + ammonia(aq)
  O'Connor R.J.; Halvorson H.O.; Arch. Biochem. Biophys.; 91 290 (1960). Method: spectrophotometry. Buffer: carbonate/bicarbonate (0.075 mol dm-3).
  - K' 0.000136, T 298.15 K, pH 10, rating C
L-alanine(aq) + NAD(aq) + H2O(l) = pyruvate(aq) + NADH(aq) + ammonia(aq)
  Grimshaw C.E.; Cleland W.W.; Biochemistry; 20 5650 (1981). Method: spectrophotometry. Buffer: N-tris(hydroxymethyl)methyl-2-amino-ethanesulfonic acid (0.050 mol dm-3).
  - K' 4.3E-06, T 298.15 K, pH 7.9, rating C